Pathway figure: IM protein import pathway
Paper: Protein trafficking in the mitochondrial intermembrane space: mechanisms and links to human disease. Lisa MacPherson, et al. Biochem J. 2017 Aug 1;474(15):2533-2545. PMC5509380, F2

Caption: IM precursors are imported into the IMS by the TOM complex, and then chaperoned across the IMS by small Tims to the TIM22 (translocase of the inner membrane 22) complex. The TIM22 complex is comprised of the main channel Tim22 and its accessory subunits Tim18 and Tim54. The proteins then follow one of two routes, either becoming embedded in the IM by TIM22 itself (1), or are released into the matrix where they are cleaved by the action of MPP and Hsp70 before being passed to the Oxa1 (cytochrome oxidase activity 1) complex for membrane insertion.
